Regulon: T-box(Thr) regulon
Species: Lactococcus lactis subsp. lactis Il1403
Database: RegPrecise 3
Biological process: Amino acid metabolism
Effector: Thr-tRNA
Regulator family: RF00230
Regulog: T-box(Thr) - Streptococcaceae
Regulator type: RNA regulatory element
Size: 1 genes in 1 operons
Method: comparative genomics reconstruction; positions are relative to the first gene's start codon

Regulated operons:
- thrS. Element: TACAGACTTTTTGTA... at -319 (score 22.5). Genes: thrS (L0357): Threonyl-tRNA synthetase (EC 6.1.1.3).
